# References for The Small Oligomeric Nitrate/Nitrite Uptake Transporter (NrtS) Family (TC 9.A.74)

Maeda, S.I., R. Aoba, Y. Nishino, and T. Omata. (2019). A novel bacterial nitrate transporter composed of small transmembrane proteins. Plant Cell Physiol. [Epub: Ahead of Print]